# RARA (retinoic acid receptor alpha) (part 1 of 2)

Organism: Homo sapiens
Source: CollecTRI2
Regulator class: DNA-binding transcription factor
Content: signed links from curated resources and from text mining of abstracts (ExTRI2); counts in brackets are statements of an increase or a decrease

Activated targets (256):
- ABCA1: ExTRI2, NTNU Curated (8 up, 0 down); PMID 19752193, 22353356, 14560020, 36291054, 23117655, 15922656
- ABCG1: ExTRI2 (3 up, 0 down); PMID 36291054, 22353356, 23117655, 15922656
- ABCG2: ExTRI2, NTNU Curated (2 up, 0 down); PMID 23262099, 20562004
- ACIN1: ExTRI2 (2 up, 0 down); PMID 25205379
- ADAM10: ExTRI2 (5 up, 0 down); PMID 23624141, 19144697
- AKT1: ExTRI2; PMID 23693014
- ALB: ExTRI2; PMID 35257388
- ALDH1A2: ExTRI2 (6 up, 0 down); PMID 24788806, 15128657
- ALPP: ExTRI2 (2 up, 0 down); PMID 8216300
- ANXA2: ExTRI2; PMID 28687976
- APLN: ExTRI2 (9 up, 0 down); PMID 25896049, 29070519, 23992409
- APOA1: ExTRI2 (2 up, 0 down); PMID 7487086, 1324421, 9392425, 8626539
- APOC3: ExTRI2, TFactS, GEREDB (3 up, 2 down); PMID 9691099, 9893992, 28724938
- APOD: ExTRI2 (3 up, 0 down); PMID 8943263
- AQP3: ExTRI2 (3 up, 0 down); PMID 26045060, 27461974
- BAMBI: ExTRI2; PMID 29160747
- BMI1: ExTRI2; PMID 22895185
- BMP2: ExTRI2 (3 up, 0 down); PMID 8788040, 28436029, 23951127
- BTG2: ExTRI2, TFactS, DoRothEA_A; PMID 17234770
- CADM1: ExTRI2 (2 up, 0 down); PMID 21672091
- CALB1: ExTRI2; PMID 8584029
- CAMP: ExTRI2; PMID 27919949
- CASP1: ExTRI2; PMID 23830798
- CASP3: ExTRI2; PMID 37041518
- CASP9: ExTRI2, TFactS, DoRothEA_A; PMID 16166294
- CCNA2: ExTRI2; PMID 10023668
- CCND1: ExTRI2 (5 up, 0 down); PMID 27932034, 32205185, 31654721, 11751425, 11788593
- CCND3: ExTRI2 (2 up, 0 down); PMID 16920920, 9806360
- CCR3: ExTRI2; PMID 23742077
- CCR9: ExTRI2, NTNU Curated (7 up, 0 down); PMID 23460729, 20881191, 21148038, 29523306, 19079159
- CD1C: ExTRI2 (2 up, 0 down); PMID 21451111
- CD1D: ExTRI2, GEREDB (6 up, 0 down); PMID 16982809, 21451111, 31619536, 28780376, 17392484, 23974196
- CD38: ExTRI2, GEREDB (13 up, 0 down); PMID 16329108, 7511050, 9160665, 10048416, 10969805, 37395686, 32283065
- CD79A: ExTRI2 (4 up, 0 down); PMID 27073891, 24994461
- CDH5: ExTRI2; PMID 28960887
- CDKN1B: ExTRI2; PMID 22920668, 14576045
- CDKN1C: ExTRI2; PMID 11751425
- CDKN2A: ExTRI2; PMID 11751425
- CEBPE: ExTRI2, TFactS, GEREDB, NTNU Curated, DoRothEA_A (5 up, 0 down); PMID 14576045, 12032776, 10330422, 18065491, 16766008
- CEP57: ExTRI2; PMID 12954732
- CFTR: ExTRI2; PMID 29326073
- CGA: ExTRI2; PMID 9699512
- CHAT: ExTRI2, TFactS; PMID 7673184
- CNR1: ExTRI2; PMID 20410309
- COL9A1: ExTRI2; PMID 28643469
- CRABP2: ExTRI2, TFactS, GEREDB, DoRothEA_A (10 up, 0 down); PMID 15870697, 1327537, 8660922, 8071361, 10202931, 19350571, 17187826, 9000050 and 2 more
- CRH: ExTRI2, TRRUST (4 up, 0 down); PMID 19596122, 24346134, 25552429, 21130848
- CSF1R: ExTRI2; PMID 12529666
- CSF3R: ExTRI2; PMID 8895544
- CSN3: ExTRI2 (3 up, 0 down); PMID 23613978
- CTNNB1: ExTRI2, TFactS (5 up, 1 down); PMID 37041518, 27932034, 30568578, 21811629
- CXCL16: ExTRI2; PMID 16142401
- CXCR5 (C-X-C motif chemokine receptor 5): ExTRI2, HTRI, TRRUST, DoRothEA_A (9 up, 0 down); PMID 14993281, 20826193, 11211936
- CYP19A1: ExTRI2 (3 up, 0 down); PMID 24023268, 11850224, 10996432, 11786372
- CYP26A1: ExTRI2, DoRothEA_A (18 up, 1 down); PMID 22920668, 16261163, 11994980, 11302942, 15896339, 25721651, 15291358, 19884280 and 10 more
- CYP27A1: ExTRI2 (3 up, 0 down); PMID 24123714, 29321244
- DDIT3: ExTRI2; PMID 21365646, 16972258
- DIO1: ExTRI2; PMID 15080786
- DR1: ExTRI2 (2 up, 0 down); PMID 10698945, 7935766, 9121466, 11024001
- DUSP1: ExTRI2, GEREDB; PMID 12186877
- EMP1: ExTRI2; PMID 18164278
- EMP3 (epithelial membrane protein 3 (MAM blood group)): ExTRI2; PMID 18164278
- ERBB2: ExTRI2; PMID 29564742
- FASN: ExTRI2; PMID 17531980
- FBP1: ExTRI2; PMID 35672803
- FBP2: ExTRI2; PMID 18164278
- FGB: ExTRI2; PMID 7583541
- FGF2 (fibroblast growth factor 2): GEREDB; PMID 11230116
- FGF21: ExTRI2 (4 up, 0 down); PMID 28256636, 23430257
- FGF8: ExTRI2, GEREDB (3 up, 0 down); PMID 20190807, 12054865, 22354841, 15670742
- FGFBP1: ExTRI2, TRRUST (2 up, 0 down); PMID 11077050
- FLT4: ExTRI2; PMID 26818829
- FOLR2: ExTRI2, HTRI (2 up, 0 down); PMID 12543860, 11071651
- FOS: ExTRI2, GEREDB (3 up, 5 down); PMID 19546303, 9507016, 1380150, 11278809, 8149483, 9671405
- FOXC2: ExTRI2; PMID 25300573
- FOXD3: ExTRI2; PMID 30560112
- FOXO1 (forkhead box O1): ExTRI2; PMID 29607925
- FOXP3: ExTRI2, GEREDB (6 up, 0 down); PMID 17951529, 23980207, 23657628, 17785809
- FSTL3: ExTRI2 (3 up, 0 down); PMID 34858481
- G0S2: ExTRI2, HTRI (2 up, 0 down); PMID 21310893, 18636162, 23546556
- GADD45A: ExTRI2, TFactS (2 up, 0 down); PMID 25846475
- GDF15: ExTRI2; PMID 12606762
- GFAP: ExTRI2; PMID 20876578
- GJA1: ExTRI2; PMID 16091010
- GJA5: ExTRI2; PMID 19937743
- GRIN1: ExTRI2 (5 up, 0 down); PMID 28570942, 22352986
- HES6: ExTRI2, NTNU Curated (2 up, 0 down); PMID 24038081
- HOXA1: ExTRI2, IntAct, GEREDB, DoRothEA_A (5 up, 0 down); PMID 25303530, 19131338, 18180299, 8650243, 34723340, 8103017
- HOXA10: ExTRI2; PMID 27911779
- HOXB1: ExTRI2; PMID 7823950
- HOXD4: ExTRI2, TFactS, DoRothEA_A; PMID 7908827
- HSD17B2: ExTRI2, HTRI, TRRUST, DoRothEA_A (4 up, 0 down); PMID 18270252, 17538076
- ICAM1: ExTRI2, TRRUST, DoRothEA_A (4 up, 0 down); PMID 1355009, 18065491, 24953245, 7737364
- ID1: ExTRI2; PMID 18025157
- ID2: ExTRI2; PMID 18025157
- IFNGR1 (interferon gamma receptor 1): ExTRI2, GEREDB (2 up, 0 down); PMID 16085646
- IGFBP3: ExTRI2, GEREDB (7 up, 0 down); PMID 9153223, 8620495, 10766424
- IGFBP6: ExTRI2 (2 up, 0 down); PMID 18957410
- IL1B: ExTRI2; PMID 35278669
- IL2 (interleukin 2): ExTRI2, NTNU Curated (3 up, 2 down); PMID 1652063, 14978018, 12421932
- IL2RA (interleukin 2 receptor subunit alpha): ExTRI2; PMID 12149223
- IRF1: ExTRI2 (2 up, 0 down); PMID 16085646, 23830798
- ISL1: ExTRI2; PMID 15649461
- ISL2: ExTRI2; PMID 15649461
- ITGAE: ExTRI2 (2 up, 0 down); PMID 32737889
- ITGAL: ExTRI2; PMID 18641199
- ITGB2 (integrin subunit beta 2): ExTRI2, GEREDB (2 up, 0 down); PMID 8634442, 12485937
- KIAA1755: ExTRI2 (4 up, 0 down); PMID 7890733
- KLF15: ExTRI2; PMID 33645319
- KLF4: ExTRI2, NTNU Curated (9 up, 0 down); PMID 22337869, 29940355
- KLF5 (KLF transcription factor 5): ExTRI2 (2 up, 1 down); PMID 16102021, 33044585, 12101409, 33522431
- KRT5: ExTRI2; PMID 28692043
- LAMB1: ExTRI2, GEREDB (5 up, 0 down); PMID 8645318, 1850696, 2556699
- LAP3: ExTRI2; PMID 8608243
- LBP: ExTRI2; PMID 16309824
- LEPR: ExTRI2 (2 up, 0 down); PMID 22864348, 22531980
- LGALS4 (galectin 4): ExTRI2; PMID 9671405
- LGR6: ExTRI2; PMID 37240382
- LRAT: ExTRI2; PMID 37798757, 9244401
- MAFB: ExTRI2, GEREDB; PMID 19546303, 28394332, 36768908
- MAOB: ExTRI2, HTRI, TRRUST, NTNU Curated, DoRothEA_A; PMID 19401466
- MEG3 (maternally expressed 3): ExTRI2; PMID 33372415
- MEIS1: ExTRI2; PMID 16397886
- MEIS2: ExTRI2; PMID 16397886
- MIR10A: ExTRI2 (8 up, 0 down); PMID 28167758, 31359395, 29459264
- MIR302B: ExTRI2; PMID 25040912
- MLIP: ExTRI2; PMID 16765349
- MME: ExTRI2; PMID 23379615
- MMP1: ExTRI2, GEREDB (2 up, 1 down); PMID 10415749, 1682056, 15246741
- MMP2: ExTRI2, GEREDB (11 up, 0 down); PMID 10415749, 31118667, 24694005, 30225259, 28645189, 26431381
- MMP7: ExTRI2 (2 up, 0 down); PMID 30155836
- MMP9: ExTRI2 (11 up, 1 down); PMID 17164434, 28035062, 30155836, 20534877, 28645189, 29719094, 24310731, 24060804 and 1 more
- MNAT1: ExTRI2; PMID 12213824
- MSN: ExTRI2 (2 up, 0 down); PMID 27130522
- MSR1: ExTRI2; PMID 28394332, 36768908
- MUC2: ExTRI2 (3 up, 0 down); PMID 12042033
- MUC4: ExTRI2, GEREDB (3 up, 0 down); PMID 10938282, 16007204
- MUC5B: ExTRI2, GEREDB (2 up, 0 down); PMID 12042033
- MYC: ExTRI2, NTNU Curated, DoRothEA_A (5 up, 2 down); PMID 19855079, 24516348, 1670759, 24490497, 30123134, 22510570, 1380150, 22895185
- MYOD1: ExTRI2; PMID 9464546
- NECTIN3: ExTRI2; PMID 32678439
- NFATC1: ExTRI2, GEREDB; PMID 19546303, 17291456
- NOS1: ExTRI2 (3 up, 0 down); PMID 26422672
- NOS2: ExTRI2 (2 up, 2 down); PMID 10772914, 12169446, 15579281
- NPHS1 (NPHS1 adhesion molecule, nephrin): ExTRI2 (7 up, 0 down); PMID 19474283, 20237236
- NPR1: ExTRI2 (2 up, 0 down); PMID 20864529, 24714214
- NR1H3: ExTRI2; PMID 29321244, 27081671
- NR1I3: ExTRI2, HTRI, TRRUST, DoRothEA_A (6 up, 1 down); PMID 20211151, 11792692, 24799257
- NR2F2: ExTRI2; PMID 21184786
- NR3C1: ExTRI2; PMID 21072052
- NRIP1: ExTRI2, HTRI, DoRothEA_A; PMID 21310893, 28381549
- NTRK2: ExTRI2 (2 up, 0 down); PMID 23960204, 32149119, 9334253
- OCLN: ExTRI2; PMID 16982755
- OLFM4: ExTRI2, GEREDB; PMID 20724538
- ORM1: ExTRI2, NTNU Curated (2 up, 0 down); PMID 15157739
- ORMDL3: ExTRI2; PMID 24204796
- OXT: ExTRI2, TFactS, SIGNOR (3 up, 0 down); PMID 20100814, 6153132, 1657967
- P2RX7: ExTRI2; PMID 27966552
- PCK1: ExTRI2, TFactS, DoRothEA_A; PMID 21519922, 16713227
- PCK2: ExTRI2; PMID 1333043, 7654186, 12453892
- PCNA: ExTRI2, NTNU Curated (2 up, 2 down); PMID 21310893, 28035062, 30155836, 31118667
- PDCD4: ExTRI2 (5 up, 0 down); PMID 15361828
- PDGFA: ExTRI2; PMID 16224062
- PDK4: ExTRI2; PMID 16757381
- PDZK1: ExTRI2; PMID 28223944
- PGP: ExTRI2; PMID 15910691, 30155836
- PIK3CG: ExTRI2; PMID 18288489
- PKD1: ExTRI2; PMID 18922886
- PLA2G15 (phospholipase A2 group XV): ExTRI2 (2 up, 0 down); PMID 14754907
- PLAT: ExTRI2, HTRI, GEREDB, DoRothEA_A (9 up, 0 down); PMID 19538480, 7556191, 12935977, 8695801, 9247151
- PLAU: ExTRI2, TRRUST, TFactS, NTNU Curated, DoRothEA_A (2 up, 0 down); PMID 10361124
- PML: ExTRI2, GEREDB; PMID 12207890, 8952164, 9365539, 7595400, 28599418, 31085908
- POLQ: ExTRI2; PMID 37429899
- POMC: ExTRI2 (5 up, 0 down); PMID 25132258
- POU5F1 (POU class 5 homeobox 1): ExTRI2, TFactS, GEREDB, NTNU Curated (7 up, 3 down); PMID 20564199, 10692469, 7823919, 8152920
- PRDX6: ExTRI2; PMID 23792233
- PRKCA: ExTRI2, TRRUST, DoRothEA_A (4 up, 0 down); PMID 11525643, 9284950
- PROM1: ExTRI2; PMID 28933645
- PROP1: ExTRI2; PMID 29356182
- PTEN: ExTRI2 (6 up, 0 down); PMID 29349704, 17483060
- PTGDR: ExTRI2 (2 up, 0 down); PMID 30986261
- PTGIS: ExTRI2; PMID 18458045
- PTGS2: ExTRI2, GEREDB (3 up, 1 down); PMID 11980644, 17204142, 16894348
- PTK2: ExTRI2; PMID 27130522
- PXN: ExTRI2; PMID 27130522
- RARB: ExTRI2, TRRUST, TFactS, DoRothEA_A (26 up, 2 down); PMID 10629091, 2153268, 2164682, 7969156, 16289102, 18957410, 33081033, 9108446 and 22 more
- RARRES2: ExTRI2 (2 up, 0 down); PMID 9204961, 14675762
- RBP1: ExTRI2, TFactS (2 up, 1 down); PMID 35269414, 23028599, 17079450, 9000050
- RBP2: ExTRI2, TFactS, GEREDB, NTNU Curated (2 up, 0 down); PMID 8530418, 8015546, 1651173, 9000050, 8288643, 1324421
- RET: ExTRI2 (2 up, 0 down); PMID 32526256, 11138002, 10940720
- RIGI: ExTRI2; PMID 21811588
- RIPPLY3: ExTRI2; PMID 22354841
- RUNX3 (RUNX family transcription factor 3): ExTRI2 (2 up, 0 down); PMID 30254197, 10419474
- RXRG: SIGNOR (2 up, 0 down); PMID 1310351
- S100A9: ExTRI2, TFactS (2 up, 0 down); PMID 28063140
- SCD: ExTRI2, TRRUST, TFactS, DoRothEA_A (5 up, 0 down); PMID 11397803
- SCX: ExTRI2; PMID 27001426
- SERPINE1: ExTRI2; PMID 34680110, 11904524
- SERPINF1: ExTRI2; PMID 19608741
- SFRP2: ExTRI2; PMID 18164278
- SFTPB: ExTRI2, TRRUST, TFactS, GEREDB, DoRothEA_A; PMID 10070102, 15044588
- SLC10A1: ExTRI2, TFactS, NTNU Curated (7 up, 2 down); PMID 14701722, 10722729, 25550158, 12105223, 15723437, 18483185, 12127424
- SLC10A2: ExTRI2 (2 up, 1 down); PMID 15239098, 37517353
- SLC16A2: ExTRI2 (2 up, 0 down); PMID 20573951
- SLC18A3: ExTRI2; PMID 7673184
- SLC34A3: NTNU Curated; PMID 20507281
- SLC51B (SLC51 subunit beta): ExTRI2; PMID 24264050
- SLC5A5: ExTRI2 (3 up, 0 down); PMID 12846418, 19351850
- SLCO1B3: SIGNOR, NTNU Curated (2 up, 0 down); PMID 15322262
- SMAD4: ExTRI2; PMID 14603262
- SNAI2: ExTRI2; PMID 25300573
- SOD2: ExTRI2; PMID 27539860
- SOX10: ExTRI2; PMID 30560112
- SOX9: ExTRI2, GEREDB (8 up, 2 down); PMID 19131338, 18180299, 16397886, 12420222, 12105181
- SPP1: ExTRI2; PMID 26516892
- SRC: ExTRI2 (3 up, 1 down); PMID 28570942, 27130522, 1380150
- STAR: ExTRI2 (2 up, 0 down); PMID 26303142, 24265455
- STAT1: ExTRI2, NTNU Curated (2 up, 1 down); PMID 21768647, 16085646
- STAT5A: ExTRI2; PMID 25568664
- STAT5B: ExTRI2; PMID 11929748
- STRA6: ExTRI2; PMID 24284421, 9203140
- STRA8: ExTRI2 (2 up, 0 down); PMID 35873030, 22045663
- SYCP3: ExTRI2; PMID 35873030
- TAL2: ExTRI2 (5 up, 0 down); PMID 24816818, 28049897, 25482166
- TBX1: ExTRI2; PMID 22354841
- TBX19: ExTRI2; PMID 25132258
- TFAP2A: ExTRI2, NTNU Curated (2 up, 0 down); PMID 20195529
- TFRC: ExTRI2; PMID 26708897
- TGFB2 (transforming growth factor beta 2): ExTRI2, GEREDB (5 up, 0 down); PMID 10938282, 9153223
- TGM2: ExTRI2, GEREDB (6 up, 1 down); PMID 1705423, 7890733, 12075115, 19628791, 8626785, 27414051, 16158052, 14555966 and 1 more
- TH: ExTRI2 (2 up, 0 down); PMID 16805833
- THBD: ExTRI2, TRRUST, GEREDB, DoRothEA_A (9 up, 0 down); PMID 9269772, 11036068, 9720716, 15020266, 9701451
- THBS1: ExTRI2; PMID 11642546
- TIE1: ExTRI2; PMID 18164278
- TLR5: ExTRI2; PMID 21237205
- TNF: ExTRI2; PMID 26168223
- TNFRSF10A: ExTRI2, NTNU Curated (4 up, 0 down); PMID 21685476
- TNFRSF10B: ExTRI2 (3 up, 0 down); PMID 10490651, 7852380, 29321952, 9144408, 11812818, 10419826
- TNFRSF11B: ExTRI2; PMID 15313187
- TNFRSF12A: NTNU Curated; PMID 22521346
- TNFRSF14: ExTRI2; PMID 9077482
- TNFSF10: ExTRI2 (2 up, 0 down); PMID 11385504, 12078852
- TNFSF11 (TNF superfamily member 11): ExTRI2 (3 up, 0 down); PMID 21715325, 37036085
- TNIP1: ExTRI2; PMID 23464785
- TRH: ExTRI2; PMID 10537125
- TSHB: ExTRI2, NTNU Curated; PMID 7835286
- TSLP: ExTRI2; PMID 26531761
- UCP1: ExTRI2 (8 up, 0 down); PMID 31475817, 10600643, 22561685, 24059847
- ULK1: ExTRI2; PMID 25749095
- VEGFA: ExTRI2, GEREDB (9 up, 2 down); PMID 17470563, 15613498, 11804877, 19418485, 17170094, 18326047, 25576666
- VEGFC: ExTRI2 (2 up, 1 down); PMID 26818829, 11306173
- VEGFD: ExTRI2; PMID 26818829
- WT1: ExTRI2; PMID 31257540
- ZEB1: ExTRI2; PMID 25300573
- ZEB2: ExTRI2; PMID 25300573
- ZNF580: ExTRI2 (2 up, 0 down); PMID 30423583

Repressed targets (124):
- ABCC2 (ATP binding cassette subfamily C member 2): ExTRI2, TFactS, NTNU Curated (1 up, 2 down); PMID 12145812, 10722729, 15057744
- ABCC3 (ATP binding cassette subfamily C member 3): ExTRI2, TRRUST (0 up, 7 down); PMID 17272513
- ABCC8 (ATP binding cassette subfamily C member 8): ExTRI2 (0 up, 2 down); PMID 8798442
- ACACB (acetyl-CoA carboxylase beta): ExTRI2, GEREDB (0 up, 3 down); PMID 12642900
- ACTG2 (actin gamma 2, smooth muscle): ExTRI2, GEREDB (0 up, 2 down); PMID 10364073, 28645189
- AFP (alpha fetoprotein): ExTRI2; PMID 25846475
- AGT (angiotensinogen): ExTRI2; PMID 20945395
- AGTR1 (angiotensin II receptor type 1): ExTRI2; PMID 20945395
- ALDH1A1 (aldehyde dehydrogenase 1 family member A1): ExTRI2, TFactS (2 up, 2 down); PMID 21262915, 10995752, 18992716, 32984354, 33994921
- ANXA8 (annexin A8): ExTRI2, TRRUST (2 up, 2 down); PMID 1313714, 32823855, 30678048
- APOA2 (apolipoprotein A2): ExTRI2 (1 up, 1 down); PMID 8668150
- APP (amyloid beta precursor protein): ExTRI2, GEREDB (0 up, 3 down); PMID 20950278, 23530929
- ATG7 (autophagy related 7): ExTRI2 (1 up, 1 down); PMID 33495541, 14976209
- ATP2A2 (ATPase sarcoplasmic/endoplasmic reticulum Ca2+ transporting 2): ExTRI2 (1 up, 1 down); PMID 27539860
- BAK1 (BCL2 antagonist/killer 1): ExTRI2; PMID 37041518
- BAX (BCL2 associated X, apoptosis regulator): ExTRI2 (1 up, 1 down); PMID 37041518, 30233705
- BCL2 (BCL2 apoptosis regulator): ExTRI2, NTNU Curated (3 up, 5 down); PMID 21310893, 33090723, 10675490, 9345016, 30233705, 37041518, 9067579
- BCL2L11 (BCL2 like 11): ExTRI2 (0 up, 2 down); PMID 12646620
- BCO1 (beta-carotene oxygenase 1): ExTRI2; PMID 16186334
- BEX1 (brain expressed X-linked 1): ExTRI2; PMID 9806360
- BMP4 (bone morphogenetic protein 4): ExTRI2 (0 up, 4 down); PMID 8788040, 30601699
- CALCA (calcitonin related polypeptide alpha): TFactS, NTNU Curated; PMID 8413210
- CAPN2 (calpain 2): ExTRI2; PMID 17460283
